MNXR190764: Cobalamin uptake in via ABC transport

Reaction: Vitamin B12r (MNXM1104738) [side 1] + H(+) (MNXM1) [side 1] + ADP (MNXM40333) [side 1] + phosphate (MNXM9) [side 1] = Vitamin B12r (MNXM1104738) [side 2] + ATP (MNXM3) [side 1] + H2O (WATER) [side 1]
Mass and charge balanced. Transport between compartments.
Compounds:
- Vitamin B12r (MNXM1104738; seedM:cpd00423), C62H87CoN13O14P, charge -1, SMILES CC1=C(C)C=C2C(=C1)N1C=[N+]2[C@H]2O[C@H](CO)[C@@H](OP(=O)([O-])O[C@H](C)CNC(=O)CC[C@@]3(C)C4=C(C)C5=[N+]6C(=CC7=C(CCC(N)=O)[C@](C)(CC(N)=O)C8=C(C)C9=[N+]%10[C@@](C)([C@@H]([C@@H]3CC(N)=O)N4[Co-3]16%10N78)[C@@](C)(CC(N)=O)[C@@H]9CCC(N)=O)C(C)(C)[C@@H]5CCC(N)=O)[C@H]2O
- H(+) (MNXM1; mnx:PROTON), H, charge 1, SMILES [H+]
- ADP (MNXM40333; chebi:456216), C10H12N5O10P2, charge -3, SMILES NC1=NC=NC2=C1N=CN2[C@@H]1O[C@H](COP(=O)([O-])OP(=O)([O-])[O-])[C@@H](O)[C@H]1O
- phosphate (MNXM9; chebi:43474), HO4P, charge -2, SMILES [H]OP(=O)([O-])[O-]
- ATP (MNXM3; chebi:30616), C10H12N5O13P3, charge -4, SMILES NC1=NC=NC2=C1N=CN2[C@@H]1O[C@H](COP(=O)([O-])OP(=O)([O-])OP(=O)([O-])[O-])[C@@H](O)[C@H]1O
- H2O (WATER; mnx:WATER), H2O, charge 0, SMILES [H]O[H]
EC numbers: 3.6.3.33 (Transferred entry: 7.6.2.8)

The same reaction in each source database:
- BiGG CBL2abc (Cobalamin uptake in via ABC transport): ADP C10H12N5O10P2 [cytosol] + H+ [cytosol] + Phosphate [cytosol] + Cob II alamin C62H88CoN13O14P [cytosol] = ATP C10H12N5O13P3 [cytosol] + H2O H2O [cytosol] + Cob II alamin C62H88CoN13O14P [extracellular]
- ModelSEED rxn05515 (ATP phosphohydrolase (vitamin B12-importing); 3.6.3.33-RXN.ce.metaexp.CPD-1829_CPD-1829; Cobalamin uptake in via ABC transport; vitamin B12-transporting ATPase): H2O [inside] + ATP [inside] + Vitamin B12r [outside] = ADP [inside] + Phosphate [inside] + H+ [inside] + Vitamin B12r [inside]
